# Variable charge X/Y family
Organism: Homo sapiens
Source: HGNC, mainclass

Members (5):
VCX, VCX2, VCX3A, VCX3B, VCY1B